SynGO synapse annotation of Ngdn
GO-CAM causal activity model. Organism: Rattus norvegicus.
Rationale: Fig.1: "Interaction and co-localization of CPEB-containing cytoplasmic complex proteins" - "To assess whether these components were co-localized in dendrites, cultured neurons were coimmunostained for symplekin and each other factor and 3D deconvolved images were analyzed (Figure 1G). CPEB, PARN, Gld2 and Ngd were non-randomly co-localized with symplekin (p > 0.95), while GluR1 was not (Figure 1H). " - "These proteins were also detected in dendritic spines; 3D reconstructions of phalloidin fluorescence (Figure 1J) showed that 23.1% ± 1.24% of spines contained symplekin and 80.1% ± 2.54% of symplekin-positive spines also contained CPEB, Gld2, PARN, or Ngd immunoreactivity (n=40 cells, 1196 spines). These data indicate that the cytoplasmic polyadenylation machinery forms complexes in dendrites and at synapses.". Experimental description: - "Rat hippocampal neuron cultures were prepared as described"
Gene products: Ngdn

Annotated activities:
1. activity of Ngdn [PMID 22727665]
   occurs in: postsynapse (part of glutamatergic synapse (part of hippocampal formation)) [PMID 22727665]